RHEA:14725: corrinoid adenosyltransferase

Enzyme classification: EC 2.5.1.17, corrinoid adenosyltransferase
Equation: 2 cob(II)inamide + reduced [electron-transfer flavoprotein] + 2 ATP = 2 adenosylcob(III)inamide + 2 triphosphate + oxidized [electron-transfer flavoprotein] + 3 H(+)
Left side:
- 2 x cob(II)inamide: CHEBI:141013; formula C48H72CoN11O8, charge 1; SMILES CC1=C2N3[C@H]([C@H](CC(N)=O)[C@@]2(C)CCC(=O)NC[C@@H](C)O)[C@]2(C)[N+]4=C(C(C)=C5[N+]6=C(C=C7[N+](=C1[C@@H](CCC(N)=O)C7(C)C)[Co-2]364)[C@@H](CCC(N)=O)[C@]5(C)CC(N)=O)[C@@H](CCC(N)=O)[C@]2(C)CC(N)=O
- 2 x ATP [ATP(4−)]: CHEBI:30616; formula C10H12N5O13P3, charge -4; SMILES Nc1ncnc2c1ncn2[C@@H]1O[C@H](COP(=O)([O-])OP(=O)([O-])OP(=O)([O-])[O-])[C@@H](O)[C@H]1O
- reduced [electron-transfer flavoprotein]: GENERIC:10686; reactive part FADH2 (CHEBI:58307)
Right side:
- 2 x adenosylcob(III)inamide [adenosylcobinamide]: CHEBI:2480; formula C58H84CoN16O11, charge 1; SMILES CC1=C2N3[C@H]([C@H](CC(N)=O)[C@@]2(C)CCC(=O)NC[C@@H](C)O)[C@]2(C)[N+]4=C(C(C)=C5[N+]6=C(C=C7[N+](=C1[C@@H](CCC(N)=O)C7(C)C)[Co-2]364C[C@H]1O[C@@H](n3cnc4c(N)ncnc43)[C@H](O)[C@@H]1O)[C@@H](CCC(N)=O)[C@]5(C)CC(N)=O)[C@@H](CCC(N)=O)[C@]2(C)CC(N)=O
- 2 x triphosphate [triphosphate(5−)]: CHEBI:18036; formula O10P3, charge -5; SMILES O=P([O-])([O-])OP(=O)([O-])OP(=O)([O-])[O-]
- oxidized [electron-transfer flavoprotein]: GENERIC:10685; reactive part FAD (CHEBI:57692)
- 3 x H(+) [hydron]: CHEBI:15378; formula H, charge 1; SMILES [H+]
Reaction SMILES (left to right): [H][C@@]12[C@H](CC(N)=O)[C@@](C)(CCC(=O)NC[C@@H](C)O)/C3=C(\C)C4=[N+]5/C(=C\C6=[N+]7/C(=C(C)\C8=[N+](\[C@]1(C)[C@@](C)(CC(N)=O)[C@@H]8CCC(N)=O)[Co-2]57N32)[C@@](C)(CC(N)=O)[C@@H]6CCC(N)=O)C(C)(C)[C@@H]4CCC(N)=O.[H][C@@]12[C@H](CC(N)=O)[C@@](C)(CCC(=O)NC[C@@H](C)O)/C3=C(\C)C4=[N+]5/C(=C\C6=[N+]7/C(=C(C)\C8=[N+](\[C@]1(C)[C@@](C)(CC(N)=O)[C@@H]8CCC(N)=O)[Co-2]57N32)[C@@](C)(CC(N)=O)[C@@H]6CCC(N)=O)C(C)(C)[C@@H]4CCC(N)=O.CC1=CC2=C(C=C1C)N(C[C@H](O)[C@H](O)[C@H](O)COP(=O)([O-])OP(=O)([O-])OC[C@H]1O[C@@H](N3C=NC4=C3N=CN=C4N)[C@H](O)[C@@H]1O)C1=C(N2)C(=O)NC(=O)N1.NC1=NC=NC2=C1N=CN2[C@@H]1O[C@H](COP(=O)([O-])OP(=O)([O-])OP(=O)([O-])[O-])[C@@H](O)[C@H]1O.NC1=NC=NC2=C1N=CN2[C@@H]1O[C@H](COP(=O)([O-])OP(=O)([O-])OP(=O)([O-])[O-])[C@@H](O)[C@H]1O>>[H][C@@]12[C@H](CC(N)=O)[C@@](C)(CCC(=O)NC[C@@H](C)O)/C3=C(\C)C4=[N+]5/C(=C\C6=[N+]7/C(=C(C)\C8=[N+](\[C@]1(C)[C@@](C)(CC(N)=O)[C@@H]8CCC(N)=O)[Co-2]57(C[C@H]1O[C@@H](N5/C=N\C7=C5N=CN=C7N)[C@H](O)[C@@H]1O)N32)[C@@](C)(CC(N)=O)[C@@H]6CCC(N)=O)C(C)(C)[C@@H]4CCC(N)=O.[H][C@@]12[C@H](CC(N)=O)[C@@](C)(CCC(=O)NC[C@@H](C)O)/C3=C(\C)C4=[N+]5/C(=C\C6=[N+]7/C(=C(C)\C8=[N+](\[C@]1(C)[C@@](C)(CC(N)=O)[C@@H]8CCC(N)=O)[Co-2]57(C[C@H]1O[C@@H](N5/C=N\C7=C5N=CN=C7N)[C@H](O)[C@@H]1O)N32)[C@@](C)(CC(N)=O)[C@@H]6CCC(N)=O)C(C)(C)[C@@H]4CCC(N)=O.O=P([O-])([O-])OP(=O)([O-])OP(=O)([O-])[O-].O=P([O-])([O-])OP(=O)([O-])OP(=O)([O-])[O-].CC1=CC2=C(C=C1C)N(C[C@H](O)[C@H](O)[C@H](O)COP(=O)([O-])OP(=O)([O-])OC[C@H]1O[C@@H](N3C=NC4=C3N=CN=C4N)[C@H](O)[C@@H]1O)C1=NC(=O)[N-]C(=O)C1=N2.[H+].[H+].[H+]
Status: approved, chemically balanced.
Gene Ontology function: GO:0008817 corrinoid adenosyltransferase activity
Cross-references: EcoCyc BTUR2-RXN; MetaCyc BTUR2-RXN; KEGG R07268
Comment: Multistep reaction: RHEA:57688 + RHEA:57692 + RHEA:57696

Literature: PMID:5946606, PMID:11148030, PMID:7860601, PMID:11408479
